Pathway: heme O biosynthesis
Organism: Caulobacter sp. (strain K31)

Class: Porphyrin-containing compound metabolism

Sub-pathway: heme O from protoheme
Step 1 of 1: Protoheme IX farnesyltransferase, gene ctaB (Caul_4504), UniProt B0T0X6, EC 2.5.1.141
  heme b + (2E,6E)-farnesyl diphosphate + H2O = Fe(II)-heme o + diphosphate [RHEA:28070]
  Location: Cell inner membrane; Multi-pass membrane protein
  Evidence for the pathway: by sequence model
